Peptidoglycan synthesis pathway in W
Aminoacyl-tRNA recognition by the FemXWv transferase for bacterial cell wall synthesis. Matthieu Fonvielle, et al. Nucleic Acids Res. 2009 Apr;37(5):1589-1601. PMC2655667, F1

Peptidoglycan synthesis pathway in W. viridescens. The FemXWv transferase adds the first residue of the l-Ala-l-Ser-l-Ala side chain onto the nucleotide precursor UDP-MurNAc-pentadepsipeptide. The Ala-tRNAAla substrate of FemXWv is produced by the alanyl-tRNA-synthetase (AlaRS). Additional unknown Fem transferases add the second (l-Ser) and third (l-Ala) residues of the side chain onto the precursors linked to the undecaprenyl lipid carrier (). Black box, undecaprenyl; d-Lac, d-lactate; lipid II, undecaprenyl-diphospho-MurNAc(pentadepsipeptide)-GlcNAc. d,d-transpeptidases belonging to the penicillin-binding protein (PBP) family catalyse formation of a peptide bound between the carbonyl of d-Ala4 of an acyl donor stem and the amine at the side chain extremity of an acceptor stem.

Automatic matches of the figure's words to Homo sapiens gene names (unchecked): DOCK3, PEBP1, PKD1, MED1, PPBP, APRT, MFAP1, ATP8A2
